Relations of Homo sapiens KCNMA1 in PhosphoSitePlus, through Pathway Commons

KCNMA1 has its phosphorylation controlled by PRKCA [PMID 19592459].